Heme O biosynthesis in Brucella anthropi (strain ATCC 49188 / DSM 6882 / CCUG 24695 / JCM 21032 / LMG 3331 / NBRC 15819 / NCTC 12168 / Alc 37) (Ochrobactrum anthropi)

Class: Porphyrin-containing compound metabolism

Sub-pathway: heme O from protoheme
Step 1 of 1: Protoheme IX farnesyltransferase, gene ctaB (Oant_0583), UniProt A6WWG0, EC 2.5.1.141
  heme b + (2E,6E)-farnesyl diphosphate + H2O = Fe(II)-heme o + diphosphate [RHEA:28070]
  Location: Cell inner membrane; Multi-pass membrane protein
  Evidence for the pathway: by sequence model
